Organism: Anaeromyxobacter sp. (strain Fw109-5)

Member: Bifunctional protein GlmU, gene glmU (Anae109_0463), UniProt A7H7I2, EC 2.7.7.23, 2.3.1.157
  alpha-D-glucosamine 1-phosphate + acetyl-CoA = N-acetyl-alpha-D-glucosamine 1-phosphate + CoA + H(+) [RHEA:13725]
  N-acetyl-alpha-D-glucosamine 1-phosphate + UTP + H(+) = UDP-N-acetyl-alpha-D-glucosamine + diphosphate [RHEA:13509]
  Cofactors: Mg(2+)
  Location: Cytoplasm
  Function: Catalyzes the last two sequential reactions in the de novo biosynthetic pathway for UDP-N-acetylglucosamine (UDP-GlcNAc). The C-terminal domain catalyzes the transfer of acetyl group from acetyl coenzyme A to glucosamine-1-phosphate (GlcN-1-P) to produce N-acetylglucosamine-1-phosphate (GlcNAc-1-P), which is converted into UDP-GlcNAc by the transfer of uridine 5-monophosphate (from uridine 5-triphosphate), a reaction catalyzed by the N-terminal domain.
  Evidence for the pathway: by sequence model
Member: UDP-3-O-acylglucosamine N-acyltransferase, gene lpxD (Anae109_1122), UniProt A7H9D4, EC 2.3.1.191
  a UDP-3-O-[(3R)-3-hydroxyacyl]-alpha-D-glucosamine + a (3R)-hydroxyacyl-[ACP] = a UDP-2-N,3-O-bis[(3R)-3-hydroxyacyl]-alpha-D-glucosamine + holo-[ACP] + H(+) [RHEA:53836]
  Evidence for the pathway: by sequence model

Pathway: LPS lipid A biosynthesis (bacterial outer membrane biogenesis) in Anaeromyxobacter sp. (strain Fw109-5).
